Amoeba cellulose biosynthesis in Dictyostelium discoideum (Social amoeba)

Class: Glycan metabolism

Member: Cellulose synthase catalytic subunit A [UDP-forming], gene dcsA, UniProt Q9U720, EC 2.4.1.12
  [(1->4)-beta-D-glucosyl](n) + UDP-alpha-D-glucose => [(1->4)-beta-D-glucosyl](n+1) + UDP + H(+) [RHEA:19929] PMID:10681463
  Cofactors: Mg(2+)
  Location: Membrane; Multi-pass membrane protein
  Function: Catalytic subunit of cellulose synthase. It incorporates glucose from uridine 5'-diphosphate glucose (UDP-alpha-D-glucose) to cellulose (a (1->4)-beta-D-glucan), which is produced as an extracellular component for mechanical and chemical protection at the onset of the stalk formation, when the cells exhibit multicellular behavior during culmination.
  Evidence for the pathway: curator inference (PMID:10681463)
